5-Epiaristolochene (cpd20956) in ModelSEED biochemistry

formula C15H24, charge 0, mass 204.0; SMILES C=C(C)[C@@H]1CC=C2CCC[C@@H](C)[C@@]2(C)C1; InChIKey YONHOSLUBQJXPR-UMVBOHGHSA-N

Synonyms: (+)-5-epi-aristolochene; (+)-5-Epiaristolochene; (+)-5-epi-Aristolochene; (4R,4aR,6R)-4,4a-dimethyl-6-(prop-1-en-2-yl)-1,2,3,4,4a,5,6,7-octahydronaphthalene; 4betaH-eremophila-9,11-diene; 5-epi-Aristolochene; epi-aristolochene

KEGG C19708; MetaCyc CPD-4664; ChEBI 23925

Formed in:
- Farnesyldiphosphate => PPi + 5-Epiaristolochene (rxn16418, EC 4.2.3.61)
Consumed in:
- 2 NADPH + 2 O2 + 2 H+ + 5-Epiaristolochene => 2 H2O + 2 NADP + Capsidiol (rxn16417, EC 1.14.13.-, 1.14.13.119)
- 2 O2 + 2 H+ + 5-Epiaristolochene + 2 NADH-P-OR-NOP <=> 2 H2O + Capsidiol + 2 NAD-P-OR-NOP (rxn17076, EC 1.14.13.119)
- NADPH + O2 + H+ + 5-Epiaristolochene => H2O + NADP + 1beta-hydroxy-5-epiaristolochene (rxn24012, EC 1.14.13.-)
- NADPH + O2 + H+ + 5-Epiaristolochene => H2O + NADP + 1-deoxy-capsidiol (rxn24013)
- 2 NADH + 2 O2 + 2 H+ + 5-Epiaristolochene => 2 H2O + 2 NAD + Capsidiol (rxn35618, EC 1.14.13.119)
- O2 + 5-Epiaristolochene + Reduced flavin <=> H2O + H+ + Flavin + 1-deoxy-capsidiol (rxn43552)
- O2 + 5-Epiaristolochene + Reduced flavin <=> H2O + H+ + Flavin + 1beta-hydroxy-5-epiaristolochene (rxn45318)
- 2 O2 + 5-Epiaristolochene + 2 Reduced flavin <=> 2 H2O + 2 H+ + Capsidiol + 2 Flavin (rxn45495, EC 1.14.14.149)
- 2 O2 + 5-Epiaristolochene + 2 reduced [NADPH--hemoprotein reductase] <=> 2 H2O + 2 H+ + Capsidiol + 2 oxidized [NADPH--hemoprotein reductase] (rxn49817)
- O2 + 5-Epiaristolochene + reduced [NADPH--hemoprotein reductase] <=> H2O + H+ + 2beta-hydroxy-5-epi-aristolochene + oxidized [NADPH--hemoprotein reductase] (rxn54337)